EC 6.3.1.14: diphthine--ammonia ligase

Reaction catalysed:
- diphthine-[translation elongation factor 2] + NH4(+) + ATP = diphthamide-[translation elongation factor 2] + AMP + diphosphate + H(+)
Other names: diphthamide synthase; diphthamide synthetase
Comments:
- This amidase catalyzes the last step in the conversion of an L-histidine residue in the translation elongation factor translation elongation factor 2 to diphthamide.
- This factor is found in all archaebacteria and eukaryotes, but not in eubacteria, and is the target of bacterial toxins such as the diphtheria toxin and the Pseudomonas exotoxin A (see EC 2.4.2.36).
- The substrate of the enzyme, diphthine, is produced by EC 2.1.1.98.
- Formerly EC 6.3.2.22.
Class: Ligases (EC 6.-.-.-) > Forming carbon-nitrogen bonds (EC 6.3.-.-) > Acid--ammonia (or amine) ligases (amide synthases) (EC 6.3.1.-)
Rhea reactions: diphthine-[translation elongation factor 2] + NH4(+) + ATP = diphthamide-[translation elongation factor 2] + AMP + diphosphate + H(+) (RHEA:19753)
Pathways recorded on its proteins:
- Protein modification; peptidyl-diphthamide biosynthesis (7)

Swiss-Prot proteins (7 in 7 organisms):
- Bos taurus (Bovine): DPH6 (Q2HJF5)
- Danio rerio (Zebrafish) (Brachydanio rerio): dph6 (A2RV01)
- Homo sapiens (Human): DPH6 (Q7L8W6)
- Mus musculus (Mouse): Dph6 (Q9CQ28)
- Rattus norvegicus (Rat): Dph6 (Q5M9F5)
- Saccharomyces cerevisiae (strain ATCC 204508 / S288c) (Baker's yeast): DPH6 (Q12429)
- Schizosaccharomyces pombe (strain 972 / ATCC 24843) (Fission yeast): mug71 (Q9USQ7)
